UTP13 (SGD:S000004212)
Organism: Saccharomyces cerevisiae S288C
Type: Gene Ontology causal activity model

Annotated activities:
- UTP13 has U3 snoRNA binding [direct assay: PMID 12068309]
- UTP13 acts in endonucleolytic cleavage to generate mature 5'-end of SSU-rRNA from (SSU-rRNA, 5.8S rRNA, LSU-rRNA) [mutant phenotype: PMID 15489292]
- UTP13 acts in endonucleolytic cleavage in 5'-ETS of tricistronic rRNA transcript (SSU-rRNA, 5.8S rRNA, LSU-rRNA) [mutant phenotype: PMID 15489292]
- UTP13 acts in maturation of SSU-rRNA from tricistronic rRNA transcript (SSU-rRNA, 5.8S rRNA, LSU-rRNA) [mutant phenotype: PMID 12068309]
- UTP13 acts in endonucleolytic cleavage in ITS1 to separate SSU-rRNA from 5.8S rRNA and LSU-rRNA from tricistronic rRNA transcript (SSU-rRNA, 5.8S rRNA, LSU-rRNA) [mutant phenotype: PMID 15489292]
Other statements:
- UTP13 (located in nucleolus) [direct assay: PMID 12068309]
- UTP13 (part of 90S preribosome) [high throughput direct assay: PMID 12150911]
- UTP13 (part of Pwp2p-containing subcomplex of 90S preribosome) [direct assay: PMID 15231838]
- UTP13 (part of small-subunit processome) [direct assay: PMID 12068309]